Inhibition, Antgonism of NE receptor
Key event 849, AOP-Wiki

Level of organisation: Molecular
Component: process signaling (GO:0023052), object alpha-2A adrenergic receptor (PR:000001186), action decreased

Part of:
- Alpha-noradrenergic antagonism leads to reduced fecundity via delayed ovulation (AOP 126, as molecular initiating event)